sjd_map (SBML model, repository Nurtal/IDT_SjS_map) (part 1 of 5)

Created with CaSQ 1.4.4


Species
- IFNAIFNAR_complex: levels 0-1; KEGG hsa04060. CaSQ-computed function: IFNA_Extracellular_ligands&IFNAR_complex
- IFNBIFNAR_complex: levels 0-1; KEGG hsa04060. CaSQ-computed function: IFNB1_Extracellular_ligands&IFNAR_complex
- STAT1STAT2IRF9_complex_Cell: levels 0-1. CaSQ-computed function: IRF9&STAT1STAT2_complex
- STAT1STAT2_complex: levels 0-1. CaSQ-computed function: STAT1_phosphorylated&STAT2_phosphorylated
- STAT1STAT2IRF9_complex_nucleus: levels 0-1. CaSQ-computed function: STAT1STAT2IRF9_complex_Cell&KPNB1
- IFNGIFNGR_complex: levels 0-1; fixed; KEGG hsa04060. https://reactome.org/content/detail/R-HSA-877300 CaSQ-computed function: IFNGIFNGR_complex
- IRAK4IRAK12IRAKM_complex: levels 0-1. https://reactome.org/content/detail/R-HSA-975138 https://reactome.org/content/detail/R-HSA-975871 https://reactome.org/content/detail/R-HSA-975155 CaSQ-computed function: MYD88|TLR1TLR2CD14_complex|TLR2TLR6CD36_complex
- RIPK1TRAF2TRAF5_complex: levels 0-1; KEGG hsa04668. CaSQ-computed function: TRADD
- NFKB2RELB_complex: levels 0-1. CaSQ-computed function: CHUKCHUK_complex|PRMT5|NFKB2_rna
- LPSCD14TL4LY96_complex: levels 0-1. https://reactome.org/content/detail/R-HSA-166016 https://reactome.org/content/detail/R-HSA-168898 https://reactome.org/content/detail/R-HSA-937061 CaSQ-computed function: LPS_simple_molecule&TLR4LY96_complex
- BAFFAPRILTACI_complex: levels 0-1; KEGG hsa04060. https://reactome.org/content/detail/R-HSA-5668541 CaSQ-computed function: TNFSF13&TNFRSF13B|TNFSF13B_Extracellular_ligands&TNFRSF13B
- TLR8ssRNA_complex: levels 0-1. https://reactome.org/content/detail/R-HSA-168181 https://reactome.org/content/detail/R-HSA-168898 https://reactome.org/content/detail/R-HSA-975138 CaSQ-computed function: ssRNA_simple_molecule
- TAB1TAB2TAB3_complex: levels 0-1. https://reactome.org/content/detail/R-HSA-168164 https://reactome.org/content/detail/R-HSA-975138 https://reactome.org/content/detail/R-HSA-975871 https://reactome.org/content/detail/R-HSA-975155 CaSQ-computed function: TRAF6|RIPK1TRAF2TRAF5_complex
- CHUKIKBKBIKBKG_complex: levels 0-1. https://reactome.org/content/detail/R-HSA-983705 https://reactome.org/content/detail/R-HSA-2871837 https://reactome.org/content/detail/R-HSA-9758274 https://reactome.org/content/detail/R-HSA-168164 https://reactome.org/content/detail/R-HSA-975138 CaSQ-computed function: (MAP3K7_phosphorylated|EDARADD|LTATNFR2_complex|AKT|RIPK1TRAF2TRAF5_complex|CARD11BCL10MALT1_complex|GBP1|GBP5|VEGFAVEGFR2_complex|BAFFBAFFR_complex|TRAF6|RSAD2)&!NLRC5&!NLRX1&!USP18&!IKBIP
- RELANFKB1_complex: levels 0-1. https://reactome.org/content/detail/R-HSA-983705 https://reactome.org/content/detail/R-HSA-2871837 https://reactome.org/content/detail/R-HSA-9758274 CaSQ-computed function: NFKB1RELA_complex
- TLR1TLR2CD14_complex: levels 0-1. https://reactome.org/content/detail/R-HSA-181438 https://reactome.org/content/detail/R-HSA-168179 https://reactome.org/content/detail/R-HSA-168898 CaSQ-computed function: PG_simple_molecule
- TLR4LY96_complex: levels 0-1. https://reactome.org/content/detail/R-HSA-166016 https://reactome.org/content/detail/R-HSA-168898 https://reactome.org/content/detail/R-HSA-937061 CaSQ-computed function: TLR4_rna
- TLR10LTLR10_complex: levels 0-1. https://reactome.org/content/detail/R-HSA-168142 https://reactome.org/content/detail/R-HSA-168898 CaSQ-computed function: TLR10_ligand_simple_molecule
- TLR3dsRNAPolyIC_complex: levels 0-1. https://reactome.org/content/detail/R-HSA-168164 https://reactome.org/content/detail/R-HSA-168898 CaSQ-computed function: dsRNApolyIC_simple_molecule
- TLR5flagellin_complex: levels 0-1. https://reactome.org/content/detail/R-HSA-168176 https://reactome.org/content/detail/R-HSA-168898 CaSQ-computed function: flagellin_simple_molecule
- TNFTNFR1_complex: levels 0-1; KEGG hsa04060. CaSQ-computed function: TNF_Extracellular_ligands
- IKBKETBK1_complex: levels 0-1. https://reactome.org/content/detail/R-HSA-168164 https://reactome.org/content/detail/R-HSA-937061 CaSQ-computed function: TRAF3
- IFNAR_complex: levels 0-1; fixed; KEGG hsa04060. CaSQ-computed function: IFNAR_complex
- IL7IL7R_complex: levels 0-1; fixed; KEGG hsa04060. https://reactome.org/content/detail/R-HSA-1266695 CaSQ-computed function: IL7IL7R_complex
- IL12IL12R_complex: levels 0-1; fixed; KEGG hsa04060. CaSQ-computed function: IL12IL12R_complex
- BCR_complex: levels 0-1; fixed. https://reactome.org/content/detail/R-HSA-983705 https://reactome.org/content/detail/R-HSA-983695 CaSQ-computed function: BCR_complex
- MTORC1_complex: levels 0-1. CaSQ-computed function: AKT
- LTATNFR2_complex: levels 0-1; KEGG hsa04060. https://reactome.org/content/detail/R-HSA-5668541 CaSQ-computed function: LTA&TNFRSF1B
- CpG_DNATLR9_complex: levels 0-1. https://reactome.org/content/detail/R-HSA-168138 https://reactome.org/content/detail/R-HSA-168898 https://reactome.org/content/detail/R-HSA-975138 CaSQ-computed function: CpG_DNA_simple_molecule
- TLR2TLR6CD36_complex: levels 0-1. https://reactome.org/content/detail/R-HSA-181438 https://reactome.org/content/detail/R-HSA-168188 https://reactome.org/content/detail/R-HSA-168898 CaSQ-computed function: PG_simple_molecule
- XCL1XCL2XCR1_complex: levels 0-1; KEGG hsa04060. https://reactome.org/content/detail/R-HSA-380108 CaSQ-computed function: XCL1&XCR1|XCL2&XCR1
- AgIgGFCGR1A_complex: levels 0-1. https://reactome.org/content/detail/R-HSA-2029481 https://reactome.org/content/detail/R-HSA-2029482 CaSQ-computed function: AgIgG_complex&FCGR1A
- AgIgGFCGR3A_complex: levels 0-1. https://reactome.org/content/detail/R-HSA-2029481 https://reactome.org/content/detail/R-HSA-2029482 CaSQ-computed function: AgIgG_complex
- AllergenIgEFCERI_complex: levels 0-1; fixed. https://reactome.org/content/detail/R-HSA-2730905 https://reactome.org/content/detail/R-HSA-2871796 https://reactome.org/content/detail/R-HSA-2871809 https://reactome.org/content/detail/R-HSA-2871837 CaSQ-computed function: AllergenIgEFCERI_complex
- MHC1B2MTCR_complex: levels 0-1; KEGG hsa04660. CaSQ-computed function: MHC1B2M_complex&TCR_complex
- CD27CD70_complex: levels 0-1. https://reactome.org/content/detail/R-HSA-5668541 CaSQ-computed function: CD27
- AgIgGFCGR2A_complex: levels 0-1. https://reactome.org/content/detail/R-HSA-2029481 https://reactome.org/content/detail/R-HSA-2029482 CaSQ-computed function: AgIgG_complex
- CXCL91011CXCR3_complex: levels 0-1; KEGG hsa04060. https://reactome.org/content/detail/R-HSA-380108 CaSQ-computed function: CXCL9_Extracellular_ligands&CXCR3|CXCL10_Extracellular_ligands&CXCR3|CXCL11_Extracellular_ligands&CXCR3
- CXCL1CXCR2_complex: levels 0-1. CaSQ-computed function: CXCL1_Extracellular_ligands&CXCR2
- CXCL13CXCR5_complex: levels 0-1; KEGG hsa04060. https://reactome.org/content/detail/R-HSA-380108 CaSQ-computed function: CXCL13
- CCL19CCRL2_complex: levels 0-1; KEGG hsa04060. https://reactome.org/content/detail/R-HSA-380108 CaSQ-computed function: CCL19_Extracellular_ligands
- CXCL16CXCR6_complex: levels 0-1; KEGG hsa04060. https://reactome.org/content/detail/R-HSA-380108 CaSQ-computed function: CXCL16
- IL2IL2R_complex: levels 0-1; fixed; KEGG hsa04060. CaSQ-computed function: IL2IL2R_complex
- CD40LGCD40_complex: levels 0-1; KEGG hsa04060. https://reactome.org/content/detail/R-HSA-5668541 CaSQ-computed function: CD40LG&CD40
- RANKLRANK_complex: levels 0-1; KEGG hsa04060. https://reactome.org/content/detail/R-HSA-5668541 CaSQ-computed function: TNFSF11
- IL6IL6R_complex: levels 0-1; fixed; KEGG hsa04060. CaSQ-computed function: IL6IL6R_complex
- CalmodulinCa2_complex: levels 0-1. https://reactome.org/content/detail/R-HSA-983705 https://reactome.org/content/detail/R-HSA-983695 https://reactome.org/content/detail/R-HSA-2871809 CaSQ-computed function: CALM1&ca2_ion&!CAMKMT
- PIP3IP3R_complex: levels 0-1. https://reactome.org/content/detail/R-HSA-983705 https://reactome.org/content/detail/R-HSA-983695 https://reactome.org/content/detail/R-HSA-2029485 https://reactome.org/content/detail/R-HSA-2871809 CaSQ-computed function: PI345P3_simple_molecule
- LTBTNFSF14LTBR_complex: levels 0-1; KEGG hsa04060. https://reactome.org/content/detail/R-HSA-5668541 CaSQ-computed function: LTB&LTBR|LTBR&TNFSF14
- CCL20CCR6_complex: levels 0-1; KEGG hsa04060. https://reactome.org/content/detail/R-HSA-380108 CaSQ-computed function: CCL20
- CXCL6CXCR1_complex: levels 0-1; KEGG hsa04060. https://reactome.org/content/detail/R-HSA-380108 CaSQ-computed function: CXCL6
- CX3CL1CX3CR1_complex: levels 0-1; KEGG hsa04060; KEGG hsa04010. https://reactome.org/content/detail/R-HSA-380108 CaSQ-computed function: CX3CL1
- CCL2CCR2_complex: levels 0-1; KEGG hsa04060. CaSQ-computed function: CCL2_Extracellular_ligands
- BAFFBAFFR_complex: levels 0-1; KEGG hsa04060. https://reactome.org/content/detail/R-HSA-5668541 CaSQ-computed function: TNFSF13B_Extracellular_ligands
- BAFFAPRILBCMA_complex: levels 0-1; KEGG hsa04060. https://reactome.org/content/detail/R-HSA-5668541 CaSQ-computed function: TNFSF13&TNFRSF17|TNFSF13B_Extracellular_ligands&TNFRSF17
- CHUKCHUK_complex: levels 0-1. CaSQ-computed function: MAP3K14
- EDAEDAR_complex: levels 0-1; KEGG hsa04060. https://reactome.org/content/detail/R-HSA-5668541 CaSQ-computed function: EDA
- CCL11CCR3_complex: levels 0-1; KEGG hsa04060. https://reactome.org/content/detail/R-HSA-380108 CaSQ-computed function: CCL11
- AgIgG_complex: levels 0-1; fixed. https://reactome.org/content/detail/R-HSA-2029481 CaSQ-computed function: AgIgG_complex
- CCL16CCR1_complex: levels 0-1; KEGG hsa04060. https://reactome.org/content/detail/R-HSA-380108 CaSQ-computed function: CCL16
- C3aCA3R1_complex: levels 0-1; KEGG hsa04060. https://reactome.org/content/detail/R-HSA-380108 CaSQ-computed function: C3a
- IL15R_complex: levels 0-1; fixed; KEGG hsa04060. CaSQ-computed function: IL15R_complex
- MHC1B2M_complex: levels 0-1; fixed. CaSQ-computed function: MHC1B2M_complex
- CXCL6CXCR2_complex: levels 0-1; KEGG hsa04060. https://reactome.org/content/detail/R-HSA-380108 CaSQ-computed function: CXCL6&CXCR2|CXCL1_Extracellular_ligands&CXCR2
- C5aC5AR1_complex: levels 0-1; KEGG hsa04060. https://reactome.org/content/detail/R-HSA-380108 CaSQ-computed function: C5a
- CXCL12CXCR4_complex: levels 0-1; KEGG hsa04060. https://reactome.org/content/detail/R-HSA-380108 CaSQ-computed function: CXCL12_Extracellular_ligands
- sialic_acidCD22_complex: levels 0-1. https://reactome.org/content/detail/R-HSA-983705 https://reactome.org/content/detail/R-HSA-983695 CaSQ-computed function: sialic_acid_simple_molecule
- CCL1921CCR7_complex: levels 0-1; KEGG hsa04060. https://reactome.org/content/detail/R-HSA-380108 CaSQ-computed function: CCL21_Extracellular_ligands&CCR7|CCL19_Extracellular_ligands&CCR7
- LXA4CCL23FPR2_complex: levels 0-1; KEGG hsa04060. https://reactome.org/content/detail/R-HSA-380108 CaSQ-computed function: LXA4&FPR2|FPR2&CCL23
- IL1R_complex: levels 0-1. CaSQ-computed function: IL1&IL1R1
- TCR_complex: levels 0-1; fixed; KEGG hsa04660. CaSQ-computed function: TCR_complex
- VCAMITGA4ITGB1_complex: levels 0-1; fixed. CaSQ-computed function: VCAMITGA4ITGB1_complex
- CCL5CCR5_complex: levels 0-1; KEGG hsa04060. CaSQ-computed function: CCL5_Extracellular_ligands
- IL21IL21R_complex: levels 0-1; fixed; KEGG hsa04060. CaSQ-computed function: IL21IL21R_complex
- ICOSLGICOS_complex: levels 0-1. CaSQ-computed function: ICOSLG
- TLR7ssRNA_complex: levels 0-1. https://reactome.org/content/detail/R-HSA-168181 https://reactome.org/content/detail/R-HSA-168898 https://reactome.org/content/detail/R-HSA-975138 CaSQ-computed function: ssRNA_simple_molecule&LAMP3
- TRAF2TRAF3_complex: levels 0-1. https://reactome.org/content/detail/R-HSA-9758274 CaSQ-computed function: (CD40LGCD40_complex|BAFFBAFFR_complex|RANKLRANK_complex|TNFTNFR2_complex|LTBTNFSF14LTBR_complex|BAFFAPRILBCMA_complex|BAFFAPRILTACI_complex|CD27CD70_complex)&!BIRC2_Cell
- LCKZAP70_complex: levels 0-1; KEGG hsa04660. CaSQ-computed function: MHC1B2MTCR_complex&!PTPRC&!PTPN6
- CCL25CCR9_complex: levels 0-1; KEGG hsa04060. CaSQ-computed function: CCL25
- SASIGLEC1_complex: levels 0-1. CaSQ-computed function: sialic_acid_simple_molecule
- PDL1PD1_complex: levels 0-1. CaSQ-computed function: CD279
- TNFTNFR2_complex: levels 0-1; KEGG hsa04060. https://reactome.org/content/detail/R-HSA-5668541 CaSQ-computed function: TNF_Extracellular_ligands&TNFRSF1B
- TGFTGFBR1_complex: levels 0-1; KEGG hsa04060. CaSQ-computed function: TGFB1
- SMAD2SMAD3_complex: levels 0-1. CaSQ-computed function: TGFTGFBR1_complex
- SMAD2SMAD3SMAD4_complex: levels 0-1. CaSQ-computed function: SMAD2SMAD3_complex&SMAD4
- TNFSF15TNFRSF25_complex: levels 0-1; KEGG hsa04060. https://reactome.org/content/detail/R-HSA-5668541 CaSQ-computed function: TNFSF15
- FASLFASR_complex: levels 0-1; KEGG hsa04060. https://reactome.org/content/detail/R-HSA-5668541 CaSQ-computed function: FASLG&FAS
- MHC1B2MLILR_complex: levels 0-1. CaSQ-computed function: MHC1B2M_complex
- CARD11BCL10MALT1_complex: levels 0-1. CaSQ-computed function: PRKC
- AP1_complex: levels 0-1; KEGG hsa04660; KEGG hsa04662. CaSQ-computed function: JUN_phosphorylated&FOS_phosphorylated
- NFKB1RELA_complex: levels 0-1. https://reactome.org/content/detail/R-HSA-983705 https://reactome.org/content/detail/R-HSA-2871837 https://reactome.org/content/detail/R-HSA-9758274 https://reactome.org/content/detail/R-HSA-975138 CaSQ-computed function: (CHUKIKBKBIKBKG_complex|NFKB1_rna|PRMT5)&!TNFAIP3&!NFKBIA
- TRAILTRAILR_complex: levels 0-1; KEGG hsa04210. CaSQ-computed function: TNFSF10&TNFRSF10AB
- VEGFAVEGFR2_complex: levels 0-1. CaSQ-computed function: VEGFA
- CD8086CTLA4_complex: levels 0-1. CaSQ-computed function: CD80&CTLA4|CD86&CTLA4
- FLT3LGFLT3_complex: levels 0-1; KEGG hsa04010. CaSQ-computed function: FLT3LG
- CXCL5CXCR2_complex: levels 0-1; KEGG hsa04060. https://reactome.org/content/detail/R-HSA-380108 CaSQ-computed function: CXCL5&CXCR2
- IFNA_Extracellular_ligands: levels 0-1; fixed; KEGG hsa04060. CaSQ-computed function: IFNA_Extracellular_ligands
- IRF9: levels 0-1. https://reactome.org/content/detail/R-HSA-877300 CaSQ-computed function: IRF9_rna
- TYK2_phosphorylated: levels 0-1. CaSQ-computed function: (IFNAIFNAR_complex|IFNBIFNAR_complex|IL12IL12R_complex)&!SOCS1&!SOCS2&!SOCS3
- JAK1_phosphorylated: levels 0-1. https://reactome.org/content/detail/R-HSA-877300 https://reactome.org/content/detail/R-HSA-1266695 CaSQ-computed function: (IFNAIFNAR_complex|IFNGIFNGR_complex|IL7IL7R_complex|IL2IL2R_complex|IFNBIFNAR_complex|IL21IL21R_complex|IL15R_complex|IL6IL6R_complex)&!SOCS1&!PTPN6&!SOCS2&!SOCS3&!CISH
- STAT1_phosphorylated: levels 0-1. https://reactome.org/content/detail/R-HSA-877300 CaSQ-computed function: (JAK1_phosphorylated|TYK2_phosphorylated)&STAT1
- STAT2_phosphorylated: levels 0-1. CaSQ-computed function: TYK2_phosphorylated
- JAK2_phosphorylated: levels 0-1. https://reactome.org/content/detail/R-HSA-877300 CaSQ-computed function: (IFNGIFNGR_complex|IL12IL12R_complex|IL6IL6R_complex)&!SOCS1&!SOCS2&!SOCS3
- TNFSF13B_Extracellular_ligands: levels 0-1; fixed; KEGG hsa04060. https://reactome.org/content/detail/R-HSA-5668541 CaSQ-computed function: TNFSF13B_Extracellular_ligands
- TNFSF13: levels 0-1; fixed; KEGG hsa04060. https://reactome.org/content/detail/R-HSA-5668541 CaSQ-computed function: TNFSF13
- TNFRSF13B: levels 0-1; fixed; KEGG hsa04060. https://reactome.org/content/detail/R-HSA-5668541 CaSQ-computed function: TNFRSF13B
- TNFAIP3_rna: levels 0-1; KEGG hsa04064. CaSQ-computed function: RELANFKB1_complex
- TNFAIP3: levels 0-1. CaSQ-computed function: TNFAIP3_rna
- EDA: levels 0-1; fixed; KEGG hsa04060. https://reactome.org/content/detail/R-HSA-5668541 CaSQ-computed function: EDA
- Inflammation_phenotype: levels 0-1. CaSQ-computed function: OAS1|OAS2|OAS3|OASL|ISG20|IL15|IL23A|TRIM21|TNF_Secreted_molecules|IFITM1|IFITM2|IFITM3|IFI6|IFIT1|IFIT2|IFIT3|IFIT5|IFI35|IFI30|TRIM5|TRIM6|TRIM14|TRIM22|TRIM34|IFNA_Secreted_molecules|IFNB1_Secreted_molecules|IFNG|FCGR1BP|CXCL12_Secreted_molecules|IL1B|PTGS2|IL4|ISG15_rna|IL2|CSF2|IL6|IL17A|CXCL2|IL10|IL12|CXCL3|CXCL8|CCL3|CCL4
- LPS_simple_molecule: levels 0-1; fixed. https://reactome.org/content/detail/R-HSA-166016 https://reactome.org/content/detail/R-HSA-168898 https://reactome.org/content/detail/R-HSA-937061 CaSQ-computed function: LPS_simple_molecule
- MYD88: levels 0-1. https://reactome.org/content/detail/R-HSA-168898 https://reactome.org/content/detail/R-HSA-975138 https://reactome.org/content/detail/R-HSA-975871 CaSQ-computed function: TIRAP|TLR7ssRNA_complex|TLR8ssRNA_complex|CpG_DNATLR9_complex|TLR5flagellin_complex|TLR10LTLR10_complex|IL1R_complex
- TRAF6: levels 0-1. https://reactome.org/content/detail/R-HSA-168164 https://reactome.org/content/detail/R-HSA-975138 https://reactome.org/content/detail/R-HSA-975155 CaSQ-computed function: (IRAK4IRAK12IRAKM_complex|TLR3dsRNAPolyIC_complex|TICAM1|CD40LGCD40_complex)&!TNFAIP3
- NFKB1_rna: levels 0-1; KEGG hsa04064. CaSQ-computed function: RELANFKB1_complex
- NFKB2_rna: levels 0-1; KEGG hsa04064. CaSQ-computed function: RELANFKB1_complex
- Lymphoid_organ_development_phenotype: levels 0-1. CaSQ-computed function: NFKB2RELB_complex|CX3CL1CX3CR1_complex
- EDARADD: levels 0-1. https://reactome.org/content/detail/R-HSA-5668541 CaSQ-computed function: EDAEDAR_complex
- IL15: levels 0-1. CaSQ-computed function: RELANFKB1_complex|CpG_DNATLR9_complex|TLR7ssRNA_complex
- ssRNA_simple_molecule: levels 0-1; fixed. https://reactome.org/content/detail/R-HSA-168181 https://reactome.org/content/detail/R-HSA-168898 CaSQ-computed function: ssRNA_simple_molecule
- dsRNApolyIC_simple_molecule: levels 0-1; fixed. https://reactome.org/content/detail/R-HSA-168164 https://reactome.org/content/detail/R-HSA-168898 CaSQ-computed function: dsRNApolyIC_simple_molecule
- CpG_DNA_simple_molecule: levels 0-1; fixed. https://reactome.org/content/detail/R-HSA-168138 https://reactome.org/content/detail/R-HSA-168898 CaSQ-computed function: CpG_DNA_simple_molecule
- IRF7_Cell: levels 0-1. https://reactome.org/content/detail/R-HSA-877300 https://reactome.org/content/detail/R-HSA-168164 https://reactome.org/content/detail/R-HSA-937061 https://reactome.org/content/detail/R-HSA-975155 CaSQ-computed function: IRF7_rna
- IRF7_nucleus: levels 0-1. https://reactome.org/content/detail/R-HSA-168164 https://reactome.org/content/detail/R-HSA-937061 https://reactome.org/content/detail/R-HSA-975155 CaSQ-computed function: IRF7_Cell&IKBKETBK1_complex
- TRAF3: levels 0-1. https://reactome.org/content/detail/R-HSA-168164 https://reactome.org/content/detail/R-HSA-937061 CaSQ-computed function: TICAM1|MAVS
- TICAM1: levels 0-1. https://reactome.org/content/detail/R-HSA-168164 https://reactome.org/content/detail/R-HSA-168898 https://reactome.org/content/detail/R-HSA-937061 CaSQ-computed function: TLR3dsRNAPolyIC_complex|TICAM2
- MAP3K7_phosphorylated: levels 0-1; KEGG hsa04010. https://reactome.org/content/detail/R-HSA-2871796 CaSQ-computed function: TAB1TAB2TAB3_complex
- IFNB1_Extracellular_ligands: levels 0-1; fixed; KEGG hsa04060. CaSQ-computed function: IFNB1_Extracellular_ligands
- HDAC3: levels 0-1; fixed. CaSQ-computed function: HDAC3
- STAT1: levels 0-1. CaSQ-computed function: HDAC3
- IFNA_Secreted_molecules: levels 0-1; KEGG hsa04620. CaSQ-computed function: TLR7ssRNA_complex|CpG_DNATLR9_complex|IRF3|IRF5_nucleus|IRF7_nucleus
- IFNB1_Secreted_molecules: levels 0-1; KEGG hsa04620. CaSQ-computed function: IRF7_nucleus|IRF1_nucleus|IRF5_nucleus
- PI3K: levels 0-1. CaSQ-computed function: (IFNAIFNAR_complex|TLR3dsRNAPolyIC_complex|CX3CL1CX3CR1_complex|PTK2|IFNBIFNAR_complex)&!PTPN6
- JAK3_phosphorylated: levels 0-1. https://reactome.org/content/detail/R-HSA-1266695 CaSQ-computed function: (IL7IL7R_complex|IL2IL2R_complex|IL21IL21R_complex|IL15R_complex)&!PTK2B&!SOCS2&!SOCS1&!SOCS3
- STAT5AB_phosphorylated: levels 0-1. https://reactome.org/content/detail/R-HSA-1266695 CaSQ-computed function: JAK3_phosphorylated
- T_Cell_ActivationDifferentiation_phenotype: levels 0-1. CaSQ-computed function: TOX|CD40_rna|CD8086|ICAM1_rna|IL2|IL4|IL5|IL1B|IL12|IL15|IL21
- TOX: levels 0-1. CaSQ-computed function: STAT1_space_homodimer_phosphorylated
- STAT4_phosphorylated: levels 0-1. CaSQ-computed function: JAK2_phosphorylated
- SYK_phosphorylated: levels 0-1. https://reactome.org/content/detail/R-HSA-983705 https://reactome.org/content/detail/R-HSA-983695 https://reactome.org/content/detail/R-HSA-2029485 https://reactome.org/content/detail/R-HSA-2730905 CaSQ-computed function: (LYN_phosphorylated|AgIgGFCGR1A_complex|AgIgGFCGR2A_complex|AgIgGFCGR3A_complex)&!PTPN6&!MHC1B2MLILR_complex
- LYN_phosphorylated: levels 0-1. https://reactome.org/content/detail/R-HSA-983705 https://reactome.org/content/detail/R-HSA-983695 https://reactome.org/content/detail/R-HSA-2730905 CaSQ-computed function: (BCR_complex|AllergenIgEFCERI_complex)&!sialic_acidCD22_complex
- PI45P2_simple_molecule: levels 0-1; fixed. https://reactome.org/content/detail/R-HSA-983705 https://reactome.org/content/detail/R-HSA-983695 https://reactome.org/content/detail/R-HSA-2029485 https://reactome.org/content/detail/R-HSA-2871809 CaSQ-computed function: PI45P2_simple_molecule
- PI345P3_simple_molecule: levels 0-1. https://reactome.org/content/detail/R-HSA-983705 https://reactome.org/content/detail/R-HSA-983695 https://reactome.org/content/detail/R-HSA-2029485 https://reactome.org/content/detail/R-HSA-2730905 https://reactome.org/content/detail/R-HSA-2871809 CaSQ-computed function: (PLCG|PLCB|PI3K)&PI45P2_simple_molecule&!PTEN
- BTK_phosphorylated: levels 0-1. https://reactome.org/content/detail/R-HSA-983705 https://reactome.org/content/detail/R-HSA-983695 CaSQ-computed function: BLNK_phosphorylated&!PTPN6
- DAG_simple_molecule: levels 0-1. https://reactome.org/content/detail/R-HSA-983705 https://reactome.org/content/detail/R-HSA-983695 https://reactome.org/content/detail/R-HSA-2029485 https://reactome.org/content/detail/R-HSA-2871837 CaSQ-computed function: (PLCG|PLCB|PI3K)&PI45P2_simple_molecule&!PTEN
- ca2_ion: levels 0-1. CaSQ-computed function: PIP3IP3R_complex
- CALM1: levels 0-1; fixed. https://reactome.org/content/detail/R-HSA-983705 https://reactome.org/content/detail/R-HSA-983695 https://reactome.org/content/detail/R-HSA-2871809 CaSQ-computed function: CALM1
- RCAN: levels 0-1. https://reactome.org/content/detail/R-HSA-983705 https://reactome.org/content/detail/R-HSA-983695 https://reactome.org/content/detail/R-HSA-2871809 CaSQ-computed function: CalmodulinCa2_complex
- B_Cell_ActivationSurvival_phenotype: levels 0-1. CaSQ-computed function: TNFSF13B_Secreted_molecules|NFATC123|GLUT1|IL1B|IL2|IL4|IL5|IL10|IL21
- SOCS1: levels 0-1. https://reactome.org/content/detail/R-HSA-877300 https://reactome.org/content/detail/R-HSA-1266695 CaSQ-computed function: SOCS2_rna
- KPNB1: levels 0-1; fixed. CaSQ-computed function: KPNB1
- STAT1_space_homodimer_phosphorylated: levels 0-1. https://reactome.org/content/detail/R-HSA-877300 CaSQ-computed function: STAT1_phosphorylated
- IP6K2_rna: levels 0-1. CaSQ-computed function: STAT1STAT2IRF9_complex_nucleus
- ISG20_rna: levels 0-1. CaSQ-computed function: STAT1STAT2IRF9_complex_nucleus
- ADAR_rna: levels 0-1. CaSQ-computed function: STAT1STAT2IRF9_complex_nucleus
- ISG15_rna: levels 0-1. CaSQ-computed function: STAT1STAT2IRF9_complex_nucleus
- OAS1_rna: levels 0-1. https://reactome.org/content/detail/R-HSA-877300 CaSQ-computed function: STAT1STAT2IRF9_complex_nucleus|STAT1_space_homodimer_phosphorylated
- OAS2_rna: levels 0-1. https://reactome.org/content/detail/R-HSA-877300 CaSQ-computed function: STAT1STAT2IRF9_complex_nucleus|STAT1_space_homodimer_phosphorylated
- OAS3_rna: levels 0-1. https://reactome.org/content/detail/R-HSA-877300 CaSQ-computed function: STAT1STAT2IRF9_complex_nucleus|STAT1_space_homodimer_phosphorylated
- OASL_rna: levels 0-1. https://reactome.org/content/detail/R-HSA-877300 CaSQ-computed function: STAT1STAT2IRF9_complex_nucleus|STAT1_space_homodimer_phosphorylated
- RSAD2_rna: levels 0-1. https://reactome.org/content/detail/R-HSA-877300 CaSQ-computed function: STAT1STAT2IRF9_complex_nucleus|CD40LGCD40_complex|TLR3dsRNAPolyIC_complex|TLR7ssRNA_complex|PRMT5
- IFI35_rna: levels 0-1. CaSQ-computed function: STAT1STAT2IRF9_complex_nucleus
- IFIT2_rna: levels 0-1. CaSQ-computed function: STAT1STAT2IRF9_complex_nucleus
- IFIT3_rna: levels 0-1. CaSQ-computed function: STAT1STAT2IRF9_complex_nucleus
- IFIT5_rna: levels 0-1. CaSQ-computed function: STAT1STAT2IRF9_complex_nucleus
- MX1_rna: levels 0-1. CaSQ-computed function: STAT1STAT2IRF9_complex_nucleus
- MX2_rna: levels 0-1. CaSQ-computed function: STAT1STAT2IRF9_complex_nucleus
- IFITM1_rna: levels 0-1. CaSQ-computed function: STAT1STAT2IRF9_complex_nucleus
- IFITM2_rna: levels 0-1. CaSQ-computed function: STAT1STAT2IRF9_complex_nucleus
- IFITM3_rna: levels 0-1. CaSQ-computed function: STAT1STAT2IRF9_complex_nucleus
- GBP2_rna: levels 0-1. CaSQ-computed function: STAT1STAT2IRF9_complex_nucleus|STAT1_space_homodimer_phosphorylated
- XAF1_rna: levels 0-1. CaSQ-computed function: STAT1STAT2IRF9_complex_nucleus
- IFI6_rna: levels 0-1. CaSQ-computed function: STAT1STAT2IRF9_complex_nucleus
- BST2_rna: levels 0-1. CaSQ-computed function: STAT1STAT2IRF9_complex_nucleus
- IFIT1_rna: levels 0-1. CaSQ-computed function: STAT1STAT2IRF9_complex_nucleus
- EIF2AK2_rna: levels 0-1. CaSQ-computed function: STAT1STAT2IRF9_complex_nucleus
- HLAA_rna: levels 0-1. CaSQ-computed function: STAT1STAT2IRF9_complex_nucleus|STAT1_space_homodimer_phosphorylated
- HLAB_rna: levels 0-1. CaSQ-computed function: STAT1STAT2IRF9_complex_nucleus|STAT1_space_homodimer_phosphorylated
- HLAC_rna: levels 0-1. CaSQ-computed function: STAT1STAT2IRF9_complex_nucleus|STAT1_space_homodimer_phosphorylated
- HLAG_rna: levels 0-1. CaSQ-computed function: STAT1STAT2IRF9_complex_nucleus|STAT1_space_homodimer_phosphorylated
- HLAH_rna: levels 0-1. CaSQ-computed function: STAT1STAT2IRF9_complex_nucleus|STAT1_space_homodimer_phosphorylated
- IP6K2: levels 0-1. CaSQ-computed function: IP6K2_rna
- ISG20: levels 0-1. CaSQ-computed function: ISG20_rna
- ADAR: levels 0-1. CaSQ-computed function: ADAR_rna
- ISG15_Cell: levels 0-1. https://reactome.org/content/detail/R-HSA-1169408 https://reactome.org/content/detail/R-HSA-936440 https://reactome.org/content/detail/R-HSA-1169408 CaSQ-computed function: ISG15_rna
- OAS1: levels 0-1. https://reactome.org/content/detail/R-HSA-877300 CaSQ-computed function: OAS1_rna
- OAS2: levels 0-1. https://reactome.org/content/detail/R-HSA-877300 CaSQ-computed function: OAS2_rna
- OAS3: levels 0-1. https://reactome.org/content/detail/R-HSA-877300 CaSQ-computed function: OAS3_rna
- OASL: levels 0-1. https://reactome.org/content/detail/R-HSA-877300 CaSQ-computed function: OASL_rna
- RSAD2: levels 0-1. https://reactome.org/content/detail/R-HSA-877300 CaSQ-computed function: RSAD2_rna
- IFI35: levels 0-1. CaSQ-computed function: IFI35_rna
- IFIT2: levels 0-1. CaSQ-computed function: IFIT2_rna
- IFIT3: levels 0-1. CaSQ-computed function: IFIT3_rna
- IFIT5: levels 0-1. CaSQ-computed function: IFIT5_rna
- IFITM1: levels 0-1. CaSQ-computed function: IFITM1_rna
- IFITM2: levels 0-1. CaSQ-computed function: IFITM2_rna
- IFITM3: levels 0-1. CaSQ-computed function: IFITM3_rna
- IFI6: levels 0-1. CaSQ-computed function: IFI6_rna
- IFIT1: levels 0-1. CaSQ-computed function: IFIT1_rna
- EIF2AK2: levels 0-1. https://reactome.org/content/detail/R-HSA-9833482 CaSQ-computed function: EIF2AK2_rna
- STAT5_space_homodimer_phosphorylated: levels 0-1. https://reactome.org/content/detail/R-HSA-1266695 CaSQ-computed function: STAT5AB_phosphorylated
- CISH_rna: levels 0-1. https://reactome.org/content/detail/R-HSA-1266695 CaSQ-computed function: STAT5_space_homodimer_phosphorylated
- SOCS1_rna: levels 0-1. https://reactome.org/content/detail/R-HSA-1266695 CaSQ-computed function: STAT5_space_homodimer_phosphorylated